One subsystem of Kluyveromyces_marxianus-GEM, a genome-scale metabolic model of Kluyveromyces marxianus: 6 reactions and 7 genes.

1. Selenocystathionine L-homocysteine-lyase (deaminating), EC 4.4.1.8
   H2O + L-selenocystathionine → ammonium + pyruvate + selenohomocysteine  (cytoplasm)
   Genes: STR3
   KEGG R04941

2. 5-methyltetrahydropteroyltri-L-glutamate:L-selenohomocysteine Se-methyltransferase, EC 2.1.1.13, 2.1.1.14
   5-methyltetrahydropteroyltri-L-glutamic acid + selenohomocysteine → L-selenomethionine + tetrahydropteroyltri-L-glutamic acid  (cytoplasm)
   Genes: MET6
   KEGG R09365

3. Selenomethionine methanethiol-lyase (deaminating), EC 4.4.1.1, 4.4.1.11
   H2O + L-selenomethionine → 2-oxobutanoate + ammonium + methaneselenol  (cytoplasm)
   Genes: CYS3 or KLMA_80406
   KEGG R04770

4. methaneselenol:NADP+ oxidoreductase, EC 1.8.1.9
   2 H+ + methylselenic acid + 2 NADPH ⇌ 2 H2O + methaneselenol + 2 NADP(+)  (cytoplasm)
   Genes: TRR1
   KEGG R09372

5. Hydrogen selenide:NADP+ oxidoreductase, EC 1.8.1.9
   3 H2O + hydrogen selenide + 3 NADP(+) ⇌ 5 H+ + 3 NADPH + selenite  (cytoplasm)
   Genes: TRR1
   KEGG R03596

6. Selenomethionine:tRNAMet ligase (AMP-forming), EC 6.1.1.10
   ATP + L-selenomethionine + tRNA(Met), cytoplasmic → AMP + diphosphate + Selenomethionyl-tRNA(Met)  (cytoplasm)
   Genes: MES1 or MSM1
   KEGG R04773

Genes: TRR1, CYS3, KLMA_80406, MES1, MSM1, STR3, MET6

Subsystem: Selenocompound metabolism